Curated chemical-gene interactions, Comparative Toxicogenomics Database
Organism: Mammalia

The compound affects the expression of:
- CYP19A1 (PMID 16019206)

Interactions in context:
- CYP19A1 protein affects the metabolism of the compound (PMID 16019206)

Compound: Androgens (MeSH D000728)
